phosphatidylinositol-3,4,5-trisphosphate 5-phosphatase
EC 3.1.3.86
Class: Hydrolases > Acting on ester bonds > Phosphoric-monoester hydrolases
Systematic name: 1-phosphatidyl-1D-myo-inositol-3,4,5-trisphosphate 5-phosphohydrolase
Also called: SHIP1; SHIP2; SHIP; p150Ship

Reaction:
* 1-phosphatidyl-1D-myo-inositol 3,4,5-trisphosphate + H2O = 1-phosphatidyl-1D-myo-inositol 3,4-bisphosphate + phosphate

Reactions in KEGG:
* Phosphatidylinositol-3,4,5-trisphosphate + H2O <=> 1-Phosphatidyl-1D-myo-inositol 3,4-bisphosphate + Orthophosphate (R09827)

Substrates:
* 1-phosphatidyl-1D-myo-inositol 3,4,5-trisphosphate; H2O

Products:
* 1-phosphatidyl-1D-myo-inositol 3,4-bisphosphate; phosphate

Pathways:
* Inositol phosphate metabolism (map00562)
* Metabolic pathways (map01100)

Comment:
* This enzyme hydrolyses 1-phosphatidyl-1D-myo-inositol 3,4,5-trisphosphate (PtdIns(3,4,5)P3) to produce PtdIns(3,4)P2, thereby negatively regulating the PI3K (phosphoinositide 3-kinase) pathways. The enzyme also shows activity toward (PtdIns(1,3,4,5)P4) [5]. The enzyme is involved in several signal transduction pathways in the immune system leading to an adverse range of effects.

Orthologs:
* phosphatidylinositol-3,4,5-trisphosphate 5-phosphatase 1 (SHIP1, INPP5D, K03084): human INPP5D
* phosphatidylinositol-3,4,5-trisphosphate 5-phosphatase 2 (SHIP2, INPPL1, K15909): human INPPL1

History:
* EC 3.1.3.86 created 2011

References:
* Lioubin MN et al. p150Ship, a signal transduction molecule with inositol polyphosphate-5-phosphatase activity. Genes Dev 10:1084-95 (1996) PMID:8654924
* Damen JE et al. The 145-kDa protein induced to associate with Shc by multiple cytokines is an inositol tetraphosphate and phosphatidylinositol 3,4,5-triphosphate 5-phosphatase. Proc Natl Acad Sci U S A 93:1689-93 (1996) PMID:8643691
* Giuriato S et al. Tyrosine phosphorylation and relocation of SHIP are integrin-mediated in thrombin-stimulated human blood platelets. J Biol Chem 272:26857-63 (1997) PMID:9341117
* Drayer AL et al. Cloning and expression of a human placenta inositol 1,3,4,5-tetrakisphosphate and phosphatidylinositol 3,4,5-trisphosphate 5-phosphatase. Biochem Biophys Res Commun 225:243-9 (1996) PMID:8769125
* Pesesse X et al. The SH2 domain containing inositol 5-phosphatase SHIP2 displays phosphatidylinositol 3,4,5-trisphosphate and inositol 1,3,4,5-tetrakisphosphate 5-phosphatase activity. FEBS Lett 437:301-3 (1998) PMID:9824312
